Schematic depiction of the crosstalk between different phosphodiesterases (PDE) and the effects of PDE inhibitors on cGMP and cAMP signaling
Lung vasodilatory response to inhaled iloprost in experimental pulmonary hypertension: amplification by different type phosphodiesterase inhibitors. Ralph Theo Schermuly, et al. Respir Res. 2005;6(1):76-76. PMC1180856, Figure 6

Schematic depiction of the crosstalk between different phosphodiesterases (PDE) and the effects of PDE inhibitors on cGMP and cAMP signaling. Different agonists, e.g. prostanoids or nitric oxide (NO) increase the intracellular concentrations of the second messengers cyclic adenosine monophosphate (cAMP) and guanosine monophosphate (cGMP). Phosphodiesterase (PDE) inhibitors stabilize the second messengers and amplify the efficacy of the agonists. 8MM-IBMX selectively blocks PDE1 which can hydrolyze both cyclic nucleotides. Motapizone inhibits PDE3, which hydrolyzes cAMP and is inhibitable by cGMP. Sildenafil blocks PDE5 and PDE1 and can therefore influence the cAMP and cGMP pathway. IP-R, prostacyclin receptor; AC, adenylate cyclase; sGC, soluble guanylate cyclase; smc, smooth muscle cell; PDE, phosphodiesterase.
